Pathway figure: Pathway showing all possible routes to xanthophyll synthesis in Arabidopsis
Paper: Defining the primary route for lutein synthesis in plants: The role of Arabidopsis carotenoid β-ring hydroxylase CYP97A3. Joonyul Kim, et al. Proc Natl Acad Sci U S A. 2006 Feb 28;103(9):3474-3479. PMC1413914, F1

Caption: Pathway showing all possible routes to xanthophyll synthesis in Arabidopsis. Enzymatic reactions are indicated by numbers: , ε-cyclization; , β-cyclization; , β-ring hydroxylation of β,ε- and β,ψ-carotenoids; , ε-ring hydroxylation;, , β-ring hydroxylation of β,β-carotenoids. Reactions blocked by mutation of the indicated loci are shown: lut1 (ε-ring hydroxylase), lut2 (ε-cyclase), lut5, b1, and b2 (three β-ring hydroxylases). Solid gray arrows indicate a reaction sequence that is supported by mutant phenotypes and/or enzyme activity assays in E. coli, whereas dashed gray arrows are not. Solid black arrows, compounds, and mutant loci indicate major biosynthetic routes.
